Organism: Homo sapiens
Source: DisGeNet, disease

Members (2):
PDE4D, PRKAR1A

Category: ACRODYSOSTOSIS 2 WITH OR WITHOUT HORMONE RESISTANCE